(R,R)-butane-2,3-diol biosynthesis in Brevibacillus brevis (Bacillus brevis)

Class: Polyol metabolism

Sub-pathway: (R,R)-butane-2,3-diol from pyruvate
Step 2 of 3: Alpha-acetolactate decarboxylase, gene aldB, UniProt P23616, EC 4.1.1.5
  (2S)-2-acetolactate + H(+) = (R)-acetoin + CO2 [RHEA:21580]
